A compound

Properties:
Formula: C13H18N2O2
Exact mass: 234.1368
Mol weight: 234.29

Classification:
Pesticides > Pesticides > Herbicides > Uracil herbicides

This compound is Lenacil.
KEGG compound C11200

Cross-references:
CAS: 2164-08-1
PubChem: 13381
ChEBI: 6407
J-GLOBAL: J3.387A
